Category: Gait, Unsteady
Organism: Homo sapiens
Source: DisGeNet, disease

Members (3):
1. L1CAM, SOD1, TTC19